MNXR202734: reaction in the MetaNetX namespace

Reaction: 11-cis-retinol + a fatty acyl-CoA = 11-cis-retinyl ester + CoA
Not balanced or not checked.
Compounds:
- 11-cis-retinol (MNXM1363772; chebi:16302), C20H30O, charge 0, SMILES CC1=C(/C=C/C(C)=C/C=C\C(C)=C\CO)C(C)(C)CCC1
- a fatty acyl-CoA (MNXM1371183; chebi:77636), C22H31N7O17P3S*, charge -4, SMILES [*]C(=O)SCCNC(=O)CCNC(=O)[C@H](O)C(C)(C)COP(=O)([O-])OP(=O)([O-])OC[C@H]1O[C@@H](N2C=NC3=C2N=CN=C3N)[C@H](O)[C@@H]1OP(=O)([O-])[O-]
- 11-cis-retinyl ester (MNXM1561272; chebi:195358), C21H29O2*, charge 0, SMILES [*]C(=O)OC/C=C(C)/C=C\C=C(C)\C=C\C1=C(C)CCCC1(C)C
- CoA (MNXM727276; chebi:57287), C21H32N7O16P3S, charge -4, SMILES CC(C)(COP(=O)([O-])OP(=O)([O-])OC[C@H]1O[C@@H](N2C=NC3=C2N=CN=C3N)[C@H](O)[C@@H]1OP(=O)([O-])[O-])[C@@H](O)C(=O)NCCC(=O)NCCS

The same reaction in each source database:
- Rhea 77767: 11-cis-retinol + a fatty acyl-CoA = 11-cis-retinyl ester + CoA
